Organism: Burkholderia cenocepacia (strain ATCC BAA-245 / DSM 16553 / LMG 16656 / NCTC 13227 / J2315 / CF5610) (Burkholderia cepacia (strain J2315))

Sub-pathway: CMP-3-deoxy-D-manno-octulosonate from 3-deoxy-D-manno-octulosonate and CTP
Step 1 of 1: 3-deoxy-manno-octulosonate cytidylyltransferase, gene kdsB (BceJ2315_26990), UniProt B4E9G0, EC 2.7.7.38
  3-deoxy-alpha-D-manno-oct-2-ulosonate + CTP = CMP-3-deoxy-beta-D-manno-octulosonate + diphosphate [RHEA:23448]
  Location: Cytoplasm
  Function: Activates KDO (a required 8-carbon sugar) for incorporation into bacterial lipopolysaccharide in Gram-negative bacteria.
  Evidence for the pathway: by sequence model

Pathway: CMP-3-deoxy-D-manno-octulosonate biosynthesis (nucleotide-sugar biosynthesis) in Burkholderia cenocepacia (strain ATCC BAA-245 / DSM 16553 / LMG 16656 / NCTC 13227 / J2315 / CF5610) (Burkholderia cepacia (strain J2315)).
